ACD (adrenocortical dysplasia homolog (mouse))
Signalling relations curated in SPIKE. Organism: Homo sapiens.

Member of: TRF1 complex (complex)
Interacts with: DLG4 (Y2H) [PMID 16169070]; USP7 (IP) [PMID 16713569]; LLGL1 (IP) [PMID 16169070, 16713569]; TINF2 (IP) [PMID 16713569]; POT1 (IP) [PMID 16189514, 16713569]; XRCC6 (IP) [PMID 16169070, 16713569]; TERF2 (Y2H) [PMID 17145710]